Smallbone2013 - Glycolysis in S.cerevisiae - Iteration 04 (BioModels MODEL1303260004)

Organism: Saccharomyces cerevisiae

Smallbone2013 - Glycolysis in S.cerevisiae - Iteration 04
This model is described in the article:
A model of yeast glycolysis based on a consistent kinetic characterization of all its enzymes
Kieran Smallbone, Hanan L. Messiha, Kathleen M. Carroll, Catherine L. Winder, Naglis Malys, Warwick B. Dunn, Ettore Murabito, Neil Swainston, Joseph O. Dada, Farid Khan, Pınar Pir, Evangelos Simeonidis, Irena Spasić, Jill Wishart, Dieter Weichart, Neil W. Hayes, Daniel Jameson, David S. Broomhead, Stephen G. Oliver, Simon J. Gaskell, John E.G. McCarthy, Norman W. Paton, Hans V. Westerhoff, Douglas B. Kell, Pedro Mendes
FEBS Letters (in press)
Abstract:
We present an experimental and computational pipeline for the generation of kinetic models of metabolism, and demonstrate its application to glycolysis in Saccharomyces cerevisiae. Starting from an approximate mathematical model, we employ a “cycle of knowledge” strategy, identifying the steps with most control over flux. Kinetic parameters of the individual isoenzymes within these steps are measured experimentally under a standardised set of conditions. Experimental strategies are applied to establish a set of in vivo concentrations for isoenzymes and metabolites. The data are integrated into a mathematical model that is used to predict a new set of metabolite concentrations and reevaluate the control properties of the system. This bottom-up modelling study reveals that control over the metabolic network most directly involved in yeast glycolysis is more widely distributed than previously thought.

Compartments: cell (size 1) GO:0005829; extracellular (size 1) GO:0005576

Species
- ADP: in cell; initial 1.29; CHEBI:16761; KEGG C00008
- ATP: in cell; initial 4.29; CHEBI:15422; KEGG C00002
- acetaldehyde: symbol AcAld; in cell; initial 0.178141; CHEBI:15343; KEGG C00084
- 1,3-bisphosphoglycerate: symbol BPG; in cell; initial 0.000736873; CHEBI:16001; KEGG C00236
- dihydroxyacetone phosphate: symbol DHAP; in cell; initial 0.290344; CHEBI:16108; KEGG C00111
- fructose 1,6-bisphosphate: symbol F16bP; in cell; initial 1.1458; CHEBI:28013; KEGG C05378
- fructose 6-phosphate: symbol F6P; in cell; initial 0.0588603; CHEBI:16084; KEGG C05345
- glycerol 3-phosphate: symbol G3P; in cell; initial 0.0685007; CHEBI:15978; KEGG C00093
- glucose 6-phosphate: symbol G6P; in cell; initial 0.193121; CHEBI:17665; KEGG C00668
- glyceraldehyde 3-phosphate: symbol GAP; in cell; initial 0.0789728; CHEBI:29052; KEGG C00118
- glucose [cell]: symbol GLC; initial 1.57; CHEBI:4167; KEGG C00031
- NAD: in cell; initial 1.50329; CHEBI:15846; KEGG C00003
- 2-phosphoglycerate: symbol P2G; in cell; initial 0.0169345; CHEBI:17835; KEGG C00631
- 3-phosphoglycerate: symbol P3G; in cell; initial 0.117456; CHEBI:17794; KEGG C00197
- phosphoenolpyruvate: symbol PEP; in cell; initial 0.152501; CHEBI:18021; KEGG C00074
- pyruvate: symbol PYR; in cell; initial 0.527118; CHEBI:15361; KEGG C00022
- AMP: in cell; initial 0.44; fixed; CHEBI:16027; KEGG C00020
- NADH: in cell; initial 0.0867097; fixed; CHEBI:16908; KEGG C00004
- ethanol: symbol EtOH; in cell; initial 55.4726; fixed; CHEBI:16236; KEGG C00469
- fructose 2,6-bisphosphate: symbol F26bP; in cell; initial 0.003; fixed; CHEBI:28602; KEGG C00665
- glucose [extracellular]: symbol GLCx; initial 74; fixed; CHEBI:4167; KEGG C00031
- glycerol: symbol GLY; in cell; initial 0.15; fixed; CHEBI:17754; KEGG C00116
- succinate: symbol SUC; in cell; initial 0; fixed; CHEBI:30031; KEGG C00042
- trehalose: symbol TRH; in cell; initial 0.00384697; fixed; CHEBI:16551; KEGG C01083
- glycogen: in cell; initial 0; fixed; CHEBI:28087; KEGG C00182
- ADH1: in cell; initial 0.0409771; fixed
- ADH5: in cell; initial 0.0010625; fixed
- CDC19: in cell; initial 0.512098; fixed
- ENO1: in cell; initial 0.171593; fixed
- ENO2: in cell; initial 0.493612; fixed
- FBA1: in cell; initial 0.0367018; fixed
- GLK1: in cell; initial 0.0112717; fixed
- GPD1: in cell; initial 0.00170878; fixed
- GPD2: in cell; initial 0.000198351; fixed
- GPM1: in cell; initial 0.1825; fixed
- HOR2: in cell; initial 0.00136837; fixed
- HXK1: in cell; initial 0.00419519; fixed
- HXK2: in cell; initial 0.0153328; fixed
- PDC1: in cell; initial 0.266953; fixed
- PDC5: in cell; initial 0.00308869; fixed
- PDC6: in cell; initial 0.00163522; fixed
- PFK1: in cell; initial 0.0116963; fixed
- PFK2: in cell; initial 0.00975916; fixed
- PGI1: in cell; initial 0.0345727; fixed
- PGK1: in cell; initial 0.0644142; fixed
- PYK2: in cell; initial 0.00151748; fixed
- RHR2: in cell; initial 0.0127951; fixed
- TDH1: in cell; initial 0.0877162; fixed
- TDH2: in cell; initial 0; fixed
- TDH3: in cell; initial 1.0511; fixed
- TPI1: in cell; initial 0.0735895; fixed

Reactions
1. alcohol dehydrogenase (biochemical reaction): acetaldehyde + NADH <=> ethanol + NAD
   modifiers: ADH1, ADH5, acetaldehyde, NADH, ethanol, NAD
   rate = cell * rmm_bb(AcAld, NADH, EtOH, NAD, Vmax, Kacald, Kiacald, Knadh, Kinadh, Ketoh, Kietoh, Knad, Kinad, Keq)
   with Vmax = 111.335 mM per second, Ketoh = 17 mM, Kinad = 0.92 mM, Keq = 14492.8, Knad = 0.17 mM, Knadh = 0.11 mM, Kinadh = 0.031 mM, Kacald = 1.11 mM, Kiacald = 1.1 mM, Kietoh = 90 mM
   KEGG R00754, EC 1.1.1.1, GO:0004022
2. adenylate kinase (biochemical reaction): 2 ADP <=> ATP + AMP
   modifiers: ADP, AMP, ATP
   rate = cell * rma(ADP * ADP, AMP * ATP, k, Keq)
   with k = 0.75 per mM per second, Keq = 0.45
   EC 2.7.4.3, GO:0004017, KEGG R00127
3. ATPase (biochemical reaction): ATP => ADP
   modifier: ATP
   rate = cell * imm1_np(ATP, Vmax, Katp)
   with Vmax = 1.13333 mM per second, Katp = 3 mM
   GO:0016887
4. enolase (biochemical reaction): 2-phosphoglycerate <=> phosphoenolpyruvate
   modifiers: ENO1, ENO2, 2-phosphoglycerate, phosphoenolpyruvate
   rate = cell * rmm1(P2G, PEP, Vmax, Kp2g, Kpep, Keq)
   with Vmax = 3.36 mM per second, Kp2g = 0.04 mM, Keq = 6.7, Kpep = 0.5 mM
   KEGG R00658, EC 4.2.1.11, GO:0004634
5. fructosebisphosphate aldolase (biochemical reaction): fructose 1,6-bisphosphate <=> dihydroxyacetone phosphate + glyceraldehyde 3-phosphate
   modifiers: FBA1, fructose 1,6-bisphosphate, dihydroxyacetone phosphate, glyceraldehyde 3-phosphate
   rate = cell * rmm_ub(F16bP, DHAP, GAP, Vmax, Kf16bp, Kdhap, Kgap, Kigap, Keq)
   with Vmax = 1.57817 mM per second, Kf16bp = 0.3 mM, Keq = 0.069 mM, Kdhap = 2 mM, Kgap = 2.4 mM, Kigap = 10 mM
   KEGG R01068, EC 4.1.2.13, GO:0004332
6. glycerol 3-phosphate dehydrogenase (biochemical reaction): dihydroxyacetone phosphate + NADH <=> glycerol 3-phosphate + NAD
   modifiers: ADP (lowers the rate), ATP (lowers the rate), fructose 1,6-bisphosphate (lowers the rate), GPD1, GPD2, dihydroxyacetone phosphate, NADH, glycerol 3-phosphate, NAD
   rate = cell * rmm2_3i(DHAP, NADH, G3P, NAD, F16bP, ATP, ADP, Vmax, Kdhap, Knadh, Kg3p, Knad, Kfbp, Katp, Kadp, Keq)
   with Vmax = 0.783333 mM per second, Knadh = 0.023 mM, Kdhap = 0.54 mM, Keq = 10000, Kfbp = 4.8 mM, Katp = 0.73 mM, Kadp = 2 mM, Knad = 0.93 mM, Kg3p = 1.2 mM
   EC 1.1.1.94, KEGG R00842
7. phosphoglyceromutase (biochemical reaction): 3-phosphoglycerate <=> 2-phosphoglycerate
   modifiers: GPM1, 3-phosphoglycerate, 2-phosphoglycerate
   rate = cell * rmm1(P3G, P2G, Vmax, Kp3g, Kp2g, Keq)
   with Vmax = 43.0833 mM per second, Kp3g = 1.2 mM, Keq = 0.19, Kp2g = 0.08 mM
   EC 5.4.2.1, GO:0004619, KEGG R01518
8. glycerol 3-phosphatase (biochemical reaction): glycerol 3-phosphate => glycerol
   modifiers: HOR2, RHR2, glycerol 3-phosphate
   rate = cell * imm1_np(G3P, Vmax, Kg3p)
   with Vmax = 0.883333 mM per second, Kg3p = 3.5 mM
   EC 3.1.3.21, KEGG R00841
9. hexokinase [GLK1] (biochemical reaction): glucose [cell] + ATP <=> glucose 6-phosphate + ADP
   modifiers: GLK1 (raises the rate), glucose [cell], ATP, glucose 6-phosphate, ADP
   rate = cell * rmm2(GLC, ATP, G6P, ADP, GLK1 * kcat, Kglc, Katp, Kg6p, Kadp, Keq_HXK)
   with kcat = 0.0721 per second, Kglc = 0.0106 mM, Katp = 0.865 mM, Kg6p = 30 mM, Kadp = 0.23 mM
   KEGG R02848, EC 2.7.1.1, GO:0004396
10. hexokinase [HXK1] (biochemical reaction): glucose [cell] + ATP <=> glucose 6-phosphate + ADP
   modifiers: HXK1 (raises the rate), glucose [cell], ATP, glucose 6-phosphate, ADP
   rate = cell * rmm2(GLC, ATP, G6P, ADP, HXK1 * kcat, Kglc, Katp, Kg6p, Kadp, Keq_HXK)
   with kcat = 10.2 per second, Kglc = 0.15 mM, Katp = 0.293 mM, Kg6p = 30 mM, Kadp = 0.23 mM
   KEGG R02848, EC 2.7.1.1, GO:0004396
11. hexokinase [HXK2] (biochemical reaction): glucose [cell] + ATP <=> glucose 6-phosphate + ADP
   modifiers: HXK2 (raises the rate), glucose [cell], ATP, glucose 6-phosphate, ADP
   rate = cell * rmm2(GLC, ATP, G6P, ADP, HXK2 * kcat, Kglc, Katp, Kg6p, Kadp, Keq_HXK)
   with kcat = 63.1 per second, Kglc = 0.2 mM, Katp = 0.195 mM, Kg6p = 30 mM, Kadp = 0.23 mM
   KEGG R02848, EC 2.7.1.1, GO:0004396
12. pyruvate decarboxylase (biochemical reaction): pyruvate => acetaldehyde
   modifiers: PDC1, PDC5, PDC6, pyruvate
   rate = cell * hill(PYR, Vmax, Kpyr, nH)
   with Vmax = 14.2967 mM per second, Kpyr = 4.33 mM, nH = 1.9
   KEGG R00636, EC 4.1.1.1, GO:0004737
13. phosphofructokinase (biochemical reaction): ATP + fructose 6-phosphate => ADP + fructose 1,6-bisphosphate
   modifiers: AMP (raises the rate), fructose 2,6-bisphosphate (raises the rate), PFK1, PFK2, fructose 6-phosphate, ATP, fructose 1,6-bisphosphate, ADP
   rate = cell * pfk_keq(F6P, ATP, F16bP, ADP, AMP, F26bP, Vmax, gR, Kf6p, Katp, L0, Ciatp, Kiatp, Camp, Kamp, Cf26, Kf26, Cf16, Kf16, Catp, Kadp, Keq)
   with Vmax = 1.83333 mM per second, gR = 5.12, Kf6p = 0.1 mM, Katp = 0.71 mM, L0 = 0.66, Ciatp = 100, Kiatp = 0.65 mM, Camp = 0.0845, Kamp = 0.0995 mM, Cf26 = 0.0174, Kf26 = 0.000682 mM, Cf16 = 0.397, Kf16 = 0.111 mM, Catp = 3, Kadp = 1 mM, Keq = 800
   EC 2.7.1.11, GO:0003872, KEGG R00756
14. phosphoglucose isomerase (biochemical reaction): glucose 6-phosphate <=> fructose 6-phosphate
   modifiers: PGI1, glucose 6-phosphate, fructose 6-phosphate
   rate = cell * rmm1(G6P, F6P, Vmax, Kg6p, Kf6p, Keq)
   with Vmax = 17.6 mM per second, Kg6p = 1.4 mM, Keq = 0.29, Kf6p = 0.3 mM
   KEGG R00771, EC 5.3.1.9, GO:0004347
15. 3-phosphoglycerate kinase (biochemical reaction): ADP + 1,3-bisphosphoglycerate <=> ATP + 3-phosphoglycerate
   modifiers: PGK1, 1,3-bisphosphoglycerate, ADP, 3-phosphoglycerate, ATP
   rate = cell * rmm2(BPG, ADP, P3G, ATP, Vmax, Kbpg, Kadp, Kp3g, Katp, Keq)
   with Vmax = 259.22 mM per second, Keq = 3200, Kp3g = 0.53 mM, Katp = 0.3 mM, Kbpg = 0.003 mM, Kadp = 0.2 mM
   KEGG R01512, EC 2.7.2.3, GO:0004618
16. pyruvate kinase (biochemical reaction): ADP + phosphoenolpyruvate <=> ATP + pyruvate
   modifiers: CDC19, PYK2, phosphoenolpyruvate, ADP, pyruvate, ATP
   rate = cell * rmm2(PEP, ADP, PYR, ATP, Vmax, Kpep, Kadp, Kpyr, Katp, Keq)
   with Vmax = 16.6667 mM per second, Kpep = 0.14 mM, Kadp = 0.53 mM, Keq = 6500, Kpyr = 21 mM, Katp = 1.5 mM
   KEGG R00200, EC 2.7.1.40, GO:0004743
17. glyceraldehyde phosphate dehydrogenase (biochemical reaction): glyceraldehyde 3-phosphate + NAD <=> 1,3-bisphosphoglycerate + NADH
   modifiers: TDH1, TDH2, TDH3, glyceraldehyde 3-phosphate, NAD, 1,3-bisphosphoglycerate, NADH
   rate = cell * rmm2(GAP, NAD, BPG, NADH, Vmax, Kgap, Knad, Kbpg, Knadh, Keq)
   with Vmax = 19.2 mM per second, Kgap = 0.21 mM, Knad = 0.09 mM, Kbpg = 0.0098 mM, Knadh = 0.06 mM, Keq = 0.00533413
   KEGG R01061, EC 1.2.1.12, GO:0004365
18. triosephosphate isomerase (biochemical reaction): dihydroxyacetone phosphate <=> glyceraldehyde 3-phosphate
   modifiers: TPI1, dihydroxyacetone phosphate, glyceraldehyde 3-phosphate
   rate = cell * rma(DHAP, GAP, k, Keq)
   with k = 7500 per second, Keq = 0.045
   KEGG R01015, EC 5.3.1.1, GO:0004807
19. glycogen branch (biochemical reaction): ATP + glucose 6-phosphate => ADP + glycogen
   modifiers: ATP, glucose 6-phosphate
   rate = cell * ima(ATP * G6P, k)
   with k = 0.0148042 per mM per second
   GO:0005978
20. succinate branch (biochemical reaction): 3 NAD + 2 acetaldehyde => 3 NADH + succinate
   modifiers: acetaldehyde, NAD
   rate = cell * ima(AcAld * NAD, k)
   with k = 0.237257 per mM per second
   GO:0006105
21. trehalose branch (biochemical reaction): ATP + 2 glucose 6-phosphate => ADP + trehalose
   modifiers: ATP, glucose 6-phosphate
   rate = cell * ima(ATP * G6P, k)
   with k = 0.0059217 per mM per second
   GO:0005992
22. glucose transport (transport): glucose [extracellular] <=> glucose [cell]
   modifiers: glucose [extracellular], glucose [cell]
   rate = cell * fd(GLCx, GLC, Vmax, Kglc, Ki)
   with Vmax = 3.35 mM per second, Kglc = 0.9 mM, Ki = 0.91
   GO:0015758

Rules and equations
- AMP = max(sum_AXP - ATP - ADP, 0)
- NADH = max(sum_NAD - NAD, 0)
- energy_charge = (ATP + ADP / 2) / sum_AXP
- fit_conc = sqrt(((1 - DHAP * volume * NA / 3496987)^2 + (1 - F16bP * volume * NA / 13800392)^2 + (1 - F6P * volume * NA / 708930)^2 + (1 - G6P * volume * NA / 2326001)^2 + (1 - GAP * volume * NA / 951170)^2 + (1 - GLC * volume * NA / 18909525)^2 + (1 - PEP * volume * NA / 1836769)^2 + (1 - PYR * volume * NA / 6348755)^2 + (1 - sum_PXG * volume * NA / 1618640)^2) / 9)
- sum_PXG = P2G + P3G

Functions
- fd(S, P, V, K, Ki) = V * (S - P) / K / (1 + S / K + P / K + Ki * S / K * P / K)
- rmm2(S1, S2, P1, P2, V, KS1, KS2, KP1, KP2, Keq) = V * (S1 * S2 / (KS1 * KS2) - P1 * P2 / (KS1 * KS2 * Keq)) / ((1 + S1 / KS1 + P1 / KP1) * (1 + S2 / KS2 + P2 / KP2))
- rmm1(S, P, V, KS, KP, Keq) = V * (S / KS - P / (KS * Keq)) / (1 + S / KS + P / KP)
- rmm_ub(S, P1, P2, V, KS, KP1, KP2, KiP2, Keq) = V * (S / KS - P1 * P2 / (KS * Keq)) / (1 + S / KS + P1 / KP1 + P2 / KP2 + S * P2 / (KS * KiP2) + P1 * P2 / (KP1 * KP2))
- rma(S, P, k, Keq) = k * (S - P / Keq)
- hill(S, Vmax, KS, nH) = Vmax * (S / KS)^nH / (1 + (S / KS)^nH)
- rmm_bb(S1, S2, P1, P2, V, KS1, KiS1, KS2, KiS2, KP1, KiP1, KP2, KiP2, Keq) = V * (S1 * S2 / (KS1 * KiS2) - P1 * P2 / (KS1 * KiS2 * Keq)) / (1 + S2 / KiS2 + S1 * KS2 / (KiS2 * KS1) + P1 * KP2 / (KiP2 * KP1) + P2 / KiP2 + S1 * S2 / (KiS2 * KS1) + S2 * P1 * KP2 / (KiS2 * KiP2 * KP1) + S1 * P2 * KS2 / (KiS2 * KiP2 * KS1) + P1 * P2 / (KP1 * KiP2) + S1 * S2 * P1 / (KiS2 * KiP1 * KS1) + S1 * P1 * P2 / (KiS1 * KiP2 * KP1))
- ima(S, k) = k * S
- pfk_keq(F6P, ATP, F16bP, ADP, AMP, F26bP, Vmax, gR, Kf6p, Katp, L0, Ciatp, Kiatp, Camp, Kamp, Cf26, Kf26, Cf16, Kf16, Catp, Kadp, Keq) = Vmax * gR * F6P / Kf6p * ATP / Katp * (1 - F16bP * ADP / (F6P * ATP) / Keq) * (1 + F6P / Kf6p + ATP / Katp + gR * F6P / Kf6p * ATP / Katp + F16bP / Kf16 + ADP / Kadp + gR * F16bP / Kf16 * ADP / Kadp) / ((1 + F6P / Kf6p + ATP / Katp + gR * F6P / Kf6p * ATP / Katp + F16bP / Kf16 + ADP / Kadp + gR * F16bP / Kf16 * ADP / Kadp)^2 + L0 * ((1 + Ciatp * ATP / Kiatp) / (1 + ATP / Kiatp))^2 * ((1 + Camp * AMP / Kamp) / (1 + AMP / Kamp))^2 * ((1 + Cf26 * F26bP / Kf26 + Cf16 * F16bP / Kf16) / (1 + F26bP / Kf26 + F16bP / Kf16))^2 * (1 + Catp * ATP / Katp)^2)
- max(a, b) = (a + b + abs(a - b)) / 2
- imm1_np(S, V, KS) = V * S / KS / (1 + S / KS)
- rmm2_3i(S1, S2, P1, P2, i1, i2, i3, V, KS1, KS2, KP1, KP2, Ki1, Ki2, Ki3, Keq) = V / (KS1 * KS2) * (S1 * S2 - P1 * P2 / Keq) / ((1 + i1 / Ki1 + i2 / Ki2 + i3 / Ki3) * (1 + S1 / KS1 + P1 / KP1) * (1 + S2 / KS2 + P2 / KP2))

Parameters
Keq_HXK = 2000; NA (Avogadro constant) = 6.02214e+20 per mmol; sum_AXP = 6.02 mM; sum_NAD = 1.59 mM; volume = 2e-14 litre

Initial assignments
- ADH1 = 493540 / volume / NA
- ADH5 = 12797 / volume / NA
- CDC19 = 6167846 / volume / NA
- DHAP = 3496987 / volume / NA
- EtOH = 668127260 / volume / NA
- ENO1 = 2066714 / volume / NA
- ENO2 = 5945196 / volume / NA
- F16bP = 13800392 / volume / NA
- F6P = 708930 / volume / NA
- FBA1 = 442047 / volume / NA
- G6P = 2326001 / volume / NA
- GAP = 951170 / volume / NA
- GLC = 18909525 / volume / NA
- GPM1 = 2198082 / volume / NA
- GLK1 = 135760 / volume / NA
- G3P = 825042 / volume / NA
- GPD1 = 20581 / volume / NA
- GPD2 = 2389 / volume / NA
- HXK1 = 50528 / volume / NA
- HXK2 = 184673 / volume / NA
- HOR2 = 16481 / volume / NA
- PEP = 1836769 / volume / NA
- PYR = 6348755 / volume / NA
- PDC1 = 3215253 / volume / NA
- PDC5 = 37201 / volume / NA
- PDC6 = 19695 / volume / NA
- PFK1 = 140873 / volume / NA
- PFK2 = 117542 / volume / NA
- PGI1 = 416403 / volume / NA
- PGK1 = 775823 / volume / NA
- PYK2 = 18277 / volume / NA
- RHR2 = 154108 / volume / NA
- TRH = 46334 / volume / NA
- TDH1 = 1056478 / volume / NA
- TDH3 = 12659757 / volume / NA
- TPI1 = 886332 / volume / NA